Category: cell surface enzyme
Organism: Homo sapiens
Source: HGNC, functional category of intercellular communication

Members (14):
ECE1, ECE2, ECEL1, ENPP1, ENPP2, ENPP3, ENPP4, ENPP5, ENPP6, ENPP7, KEL, MME, MMEL1, PHEX